MNXR153630: Fumarate transport via proton symport (2 H)

Reaction: 2 PMF (MNXM01) [side 1] + fumarate (MNXM737340) [side 1] = 2 PMF (MNXM01) [side 2] + fumarate (MNXM737340) [side 2]
Mass and charge balanced. Transport between compartments.

The same reaction in each source database:
- BiGG FUMt2_2 (Fumarate transport via proton symport (2 H)): Fumarate [cytosol] + 2 H+ [cytosol] = Fumarate [extracellular] + 2 H+ [extracellular]
- BiGG FUMt2_2pp (Fumarate transport via proton symport (2 H) (periplasm)): Fumarate [cytosol] + 2 H+ [cytosol] = Fumarate [periplasm] + 2 H+ [periplasm]
- MetaCyc TRANS-RXN0-553 (fumarate:proton symport): fumarate [outside] + 2 H+ [outside] <=> fumarate [inside] + 2 H+ [inside]
- Rhea 29331: fumarate(in) + 2 H(+)(in) = fumarate(out) + 2 H(+)(out)
- ModelSEED rxn08542 (TRANS-RXN-121B.cp; Fumarate transport via proton symport (2 H); fumarate:proton symport): 2 H+ [outside] + Fumarate [outside] = 2 H+ [inside] + Fumarate [inside]
- ModelSEED rxn10152 (Fumarate transport via proton symport (2 H); FUMt2_2; TRANS-RXN-121B.cp; fumarate:proton symport): 2 H+ [outside] + Fumarate [outside] = 2 H+ [inside] + Fumarate [inside]
- VMH FUMt2_2: 2 h [extracellular] + Fumarate [extracellular] => 2 h [cytosol] + Fumarate [cytosol]
- VMH FUMt2_2pp: 2 h [periplasm] + Fumarate [periplasm] => 2 h [cytosol] + Fumarate [cytosol]
